Organism: Bifidobacterium longum (strain DJO10A)

Member: Phosphatidylglycerol--prolipoprotein diacylglyceryl transferase, gene lgt (BLD_0481), UniProt B3DS08, EC 2.5.1.145
  L-cysteinyl-[prolipoprotein] + a 1,2-diacyl-sn-glycero-3-phospho-(1'-sn-glycerol) = an S-1,2-diacyl-sn-glyceryl-L-cysteinyl-[prolipoprotein] + sn-glycerol 1-phosphate + H(+) [RHEA:56712]
  Location: Cell membrane; Multi-pass membrane protein
  Evidence for the pathway: by sequence model

Pathway: lipoprotein biosynthesis (diacylglyceryl transfer) (protein modification) in Bifidobacterium longum (strain DJO10A).
